Reaction: 7,9,12-Decaketide intermediate 5 (MNXM10407) = 7,9,12-Decaketide intermediate 6 (MNXM10408) + 2 H2O (WATER)
Not balanced or not checked.
Compounds:
- 7,9,12-Decaketide intermediate 5 (MNXM10407; chebi:81680), C21H25O10S*, charge 0, SMILES [*]SC(=O)CC(=O)CC(=O)CC1(O)CC(O)CC(=O)C1C(=O)CC(=O)CC(=O)CC(=O)CC
- 7,9,12-Decaketide intermediate 6 (MNXM10408; chebi:81681), C21H21O8S*, charge 0, SMILES [*]SC(=O)CC(=O)CC(=O)CC1=CC=CC(O)=C1C(=O)CC(=O)CC(=O)CC(=O)CC
- H2O (WATER; mnx:WATER), H2O, charge 0, SMILES [H]O[H]

The same reaction in each source database:
- KEGG: 7,9,12-Decaketide intermediate 5 <=> 7,9,12-Decaketide intermediate 6 + 2 H2O
- ModelSEED: 7,9,12-Decaketide intermediate 5 = 2 H2O + 7,9,12-Decaketide intermediate 6

Names: R09267
EC numbers: 4.2.1.-
Source identifiers: KEGG R09267, ModelSEED rxn16127
MetaNetX MNXR139683
